Organism: Homo sapiens
Assembly: Homodimer

Components:
1. 2'-3'-cGAMP (CHEBI:75947), 1 copy
2. STING1 (Stimulator of interferon genes protein, UniProt Q86WV6), 2 copies

Disease: STING-associated vasculopathy, infantile-onset (SAVI) [MONDO:0014405]: a rare, genetic autoinflammatory disorder, type I interferonopathy due to constitutive STING (STimulator of INterferon Genes) activation, characterized by neonatal or infantile onset systemic inflammation and small vessel vasculopathy resulting in severe skin, pulmonary and joint lesions. Patients present with intermittent low-grade fever, recurrent cough and failure to thrive, in association with progressive interstitial lung disease, polyarthritis and violaceous scaling lesions on fingers, toes, nose, cheeks, and ears (which are exacerbated by cold exposure) that often progress to chronic acral ulceration, necrosis and autoamputation.
Reactome: R-HSA-3134799
PDB structures: 4LOI, 4LOH
Evidence: physical interaction evidence used in manual assertion (ECO:0000353); intact:EBI-8795178
References: PMID 40861013

Complex: STING complex
Complex Portal accession: CPX-2127
Also called: Sting:Sting; Stimulator of interferon genes protein complex; MPYS/ERIS Complex; MITA Complex; Mediator of IRF3 activation Complex

Central player in the innate immune response to nucleic acids, particularly cytosolic double-stranded DNA from bacteria and viruses and mitochondrial damage. cyclic GMP-AMP (cGAMP) synthase acts as a cytosolic DNA sensor and, in response to nucleic acid binding, synthesizes one specific isomer of cGAMP, an endogenous second messenger that activates the type I IFN pathway. Binding of this isomer (CHEBI:75947) to STING activates a cascade of events whereby STING recruits and activates I-kappa-B kinase and TANK-binding kinase which, following their phosphorylation, activate nuclear transcription factor kappa-B and interferon regulatory factor 3, respectively. These activated proteins translocate to the nucleus to induce transcription of the genes encoding type I IFN and cytokines for promoting intercellular host immune defence. Implicated in a growing number of non-canonical roles independent of MITA functions in a variety of processes including antiviral activity, senescence, autophagy, metabolism, lysosomal biogenesis, and the development of neurological disorders.

Properties: Homodimer. The dimerisation region and co-factor binding site overlap.

Gene Ontology: autophagy (GO:0006914); lipid homeostasis (GO:0055088); negative regulation of glycolytic process (GO:0045820); cellular senescence (GO:0090398); STING complex (GO:1990231); cyclic-GMP-AMP binding (GO:0061507); activation of innate immune response (GO:0002218); innate immune response (GO:0045087); positive regulation of type I interferon-mediated signaling pathway (GO:0060340); defense response to virus (GO:0051607)